Organism: Homo sapiens

Receptors in cell-cell communication lists:
- CDHR2 (Cadherin-related family member 2): listed by Cellinker (via LIANA)

Ligand: CD3D
Protein name: T-cell surface glycoprotein CD3 delta chain